ACAP1
Organism: Homo sapiens

Complexes listed under this subunit:
ACAP1 x2 [PDB; PDB:5h3d, PDB:4f1p, PDB:4ckh, PDB:4nsw, PDB:3jue, PDB:4ckg]